Causal activity model. Organism: Danio rerio.

1. activity of celsr1a [mutant phenotype: PMID 31985398]
   is causally upstream of or within tissue homeostasis [mutant phenotype: PMID 31985398]
2. activity of celsr1a [mutant phenotype: PMID 31985398]
   is causally upstream of or within stem cell population maintenance [mutant phenotype: PMID 31985398]

Gene products: celsr1a

Model: enabled by celsr1a Drer